MNXR178691: TRANS-RXNAVI-26408.ce.brachyexp.18-HYDROXYOLEATE_18-HYDROXYOLEATE

Reaction: 18-hydroxy-(9Z)-octadecenoate (MNXM5428) [side 1] = 18-hydroxy-(9Z)-octadecenoate (MNXM5428) [side 2]
Mass and charge balanced. Transport between compartments.

The same reaction in each source database:
- ModelSEED rxn29349 (TRANS-RXNAVI-26408.ce.brachyexp.18-HYDROXYOLEATE_18-HYDROXYOLEATE): 18-Hydroxyoleate [outside] = 18-Hydroxyoleate [inside]
